# Trabodenoson (USAN/INN)
KEGG drug D10493

Properties:
  Formula: C15H20N6O6
  Exact mass: 380.1444
  Mol weight: 380.36

Efficacy:
  Antiglaucoma, Adenosine A1 receptor agonist

Targets:
  ADORA1

Classification:
  Target-based classification of drugs > G Protein-coupled receptors > Rhodopsin family > Adenosine > ADORA1

Comment:
  Adenosine derivative

Cross-references:
  CAS: 871108-05-3
  PubChem: 172232586
